Intracellular signaling pathways involved in initiation and perpetuation of hepatic stellate cell activation
“Let my liver rather heat with wine” - a review of hepatic fibrosis pathophysiology and emerging therapeutics. Carlos G Moscoso, et al. Hepat Med. 2019;11:109-129. PMC6731525, F3

Intracellular signaling pathways involved in initiation and perpetuation of hepatic stellate cell activation. Initiation of the activated state involves engagement of proliferative and activating pathways, including TGFβR (PDB IDs 1KTZ, 3TZM, 5E8U, 5E8V); binding and downstream nuclear translocation of Smad2/3 and Smad 4 proteins, resulting in transcription and translation of profibrotic genes. Binding of PDGF to its receptor PDGFR (PDB ID 5GRN) results in activation of cytoplasmic Ras and MAPK effectors, with subsequent nuclear translocation and expression of proliferative genes. Engagement of the GPCR CCR5 (PDB ID 6AKX) results in clathrin-mediated endocytosis, activation and nuclear translocation of ERK1/2, and expression of proliferative genes, also allowing for migratory properties. Cytokines also have significant modulatory properties on fibrogenesis; for example, binding of IL-17 to its receptor IL-17R (PDB ID 4HSA) results in activation of the canonical NF-κB pathway, resulting in pro-inflammatory gene expression. Programmed cell death can be facilitated via innate immune signaling; engagement of TLRs (PDB IDs 6NIH, 2MKA, 2J67); with various TLR ligands propagates downstream signaling culminating in autophagy, apoptosis or pyroptosis. Nuclear membrane receptors also have large roles in modulating profibrogenic properties; engagement of ligands, including fatty acids and thiazolidinediones, with receptors of the PPAR family, including PPARγ (PDB ID 2Q8S), results in nuclear translocation, heterodimerization with RXR and binding with DNA (PDB ID 3DZU), with subsequent expression of antifibrogenic genes. Binding of obeticholic acid to FXR and of vitamin D to VDR results in receptor nuclear translocation, heterodimerization with RXR and expression of antifibrogenic genes. Meanwhile, binding of heme to Rev-Erb upregulates Rev-Erb expression, accumulation of Rev-Erb in the cytoplasm and promotion of a profibrogenic, contractile HSC phenotype. Crystal structures rendered with NGL Viewer.Abbreviations: CB1, cannabinoid receptor type 1; CCR5, C-C chemokine receptor type 5; CX3CR1, C-X3-C motif chemokine receptor 1; DNA, deoxyribonucleic acid; EKR1/2, extracellular signal-regulated protein kinases 1 and 2; FXR, farsenoid X receptor; GPCR, G-protein coupled receptor; HSC, hepatic stellate cell; IL-17, interleukin 17; IL-17R, IL-17 receptor; MAPK, mitogen-activated protein kinase; NF-κB, nuclear factor kappa-light-chain-enhancer of activated B cells; PDGF, platelet-derived growth factor; PDGFR, PDGF receptor; PPARγ, peroxisome proliferator-activated receptor gamma; RXR, retinoid X receptor; TGFβR, transforming growth factor beta receptor; TLR, Toll-like receptor; VDR, vitamin D receptor.

Candidate Homo sapiens genes, from OCR of the figure and alias matching: GNAO1, GNAI1, GNAI2, GNAI3, GNAT1, GNAT2, GNAT3, GNAZ, GNAS, GNAL, GNAQ, GNA11, GNA14, GNA15, GNA12, GNA13, TGFBR1, TGFBR2, TGFBR3, PDGFRB, PDGFRA, CCR5, IL17RA, KRAS, HRAS, NRAS, SMAD1, SMAD4, SMAD5, SMAD6, SMAD7, SMAD9, SMAD2, SMAD3, NFKB1, BCL2, CASP1, CASP2, CASP4, CASP5, CASP6, CASP8, CASP9, CASP10, CASP12, CASP14, CASP3, CASP7, EPHB2, MAPK1, MAPK3, VDR, CYP27B1, NR1H4, RARA, RAB40B, RARB, RARG, RXRA, RXRB, RXRG, MAPK11, MAPK12, MAPK13, MAPK14, MAPK8, MAPK9, MAPK10
